GRK5 (Homo sapiens): relations recorded in Comparative Toxicogenomics Database
Gene-to-gene relations here were derived automatically, often by joining two papers through a shared chemical. They need not mean that one gene acts on the other.

GRK5 changes the state of ADRB2 [PMID 2871555, 7781920, 8120045, 8514797, 8662852, 8672451 and 26 more].
GRK5 controls expression of MIR190A [PMID 24334028].
GRK5 has its expression controlled by ESR1 [PMID 19059307]; INS [PMID 28628672]; NOG [PMID 27188386]; PPARA [PMID 19710929]; TGFB1 [PMID 30165855].
GRK5 is affected by (R)-adrenaline [PMID 14722251]; 17beta-estradiol [PMID 30165855]; 2,3,7,8-tetrachlorodibenzodioxine [PMID 20106945, 21632981, 26238291]; 3-isobutyl-1-methyl-7H-xanthine [PMID 28628672]; 4,4'-sulfonyldiphenol [PMID 28628672, 31601247]; Aflatoxin B2 alpha [PMID 30157460]; Arsenic [PMID 25304211]; Lactic Acid [PMID 30851411]; Resveratrol [PMID 23557933]; aflatoxin B1 [PMID 20106945, 30157460]; benzo[a]pyrene [PMID 19770486, 20064835, 20106945, 21632981, 21714911, 22316170 and 3 more]; benzo[a]pyrene diol epoxide I [PMID 19150397, 26238291]; benzo[e]pyrene [PMID 30157460]; bisphenol A [PMID 25181051, 25594700, 28628672, 29275510, 31601247]; bisphenol F [PMID 28628672]; cadmium sulfate [PMID 21783983]; caffeine [PMID 35688186]; calcitriol [PMID 16002434, 21592394]; cisplatin [PMID 19561079]; cobalt dichloride [PMID 19320972]; copper(II) sulfate [PMID 19549813]; crocidolite asbestos [PMID 29523930]; cyclosporin A [PMID 19770486, 20106945]; cytarabine [PMID 19194470]; dexamethasone [PMID 25047013, 28628672].
GRK5 is affected by dorsomorphin [PMID 27188386]; fulvestrant [PMID 31601247]; gamma-linolenic acid [PMID 20664735]; hydrogen peroxide [PMID 20044591]; indometacin [PMID 28628672]; leflunomide [PMID 28988120]; melphalan [PMID 22363485]; menadione [PMID 20044591]; methapyrilene [PMID 30157460]; paracetamol [PMID 19784758, 29067470, 29246445, 33387578]; phenobarbital [PMID 19159669, 23091169]; pirinixic acid [PMID 19710929]; raloxifene hydrochloride [PMID 14699072, 19059307]; sunitinib [PMID 31533062]; tamoxifen [PMID 14699072, 19059307]; temozolomide [PMID 31758290]; testosterone [PMID 21592394]; trichostatin A [PMID 24935251]; valproic acid [PMID 19101580, 21427059, 23179753, 24383497, 24935251, 25979313 and 2 more]; zoledronic acid [PMID 24714768].